Type: phenotype
Organism: Homo sapiens

Curated causal relations that act on it:
- MutSgamma meiotic recombination complex (complex: MSH5, MSH4) up-regulates [this phenotype].
  Evidence (PMID 38348856; Homo sapiens): Msh4 and Msh5, collectively known as MutSγ, form a heterodimer that is structurally and functionally akin to the bacterial DNA mismatch repair factor MutS, which is characterised by its ring-like structure [118]. In vitro, studies demonstrate MutSγ's preference for binding to double Holliday junctions (dHJs), though it generally exhibits high affinity for a variety of DNA repair intermediates [119,120]. This binding is believed to physically entrap two duplexes of double-stranded DNA, thereby stabilising the recombination intermediate. However, super-resolution microscopy data suggest that the Msh4/5 complex may only embrace one dsDNA in the recombination intermediate
- RAD21L Cohesin complex (complex: SMC1A, RAD21L1, STAG3, SMC3) up-regulates [this phenotype] (indirect).
  Evidence (PMID 21242291; Mus musculus, gonad): RAD21L associates with SMC3, STAG3, and either SMC1α or SMC1β. Our results suggest that cohesin complexes containing RAD21L may be involved in synapsis initiation and crossover recombination between homologous chromosomes. In mice, RAD21L is expressed exclusively in early meiosis: it apparently replaces RAD21 in premeiotic S phase, becomes detectable on the axial elements in leptotene, and stays on the axial/lateral elements until mid pachytene. RAD21L then disappears, and is replaced with RAD21.
- Synaptonemal_complex (complex: SYCE3, SYCP1, SYCE2, SYCP3, SYCE1, SYCP2, TEX12) up-regulates [this phenotype] (indirect).
  Evidence (PMID 33262143; Homo sapiens): The synaptonemal complex (SC) is a meiosis-specific structure formed between homologous chromosomes during prophase that promotes DSB formation and biases repair of DSBs to homologs over sister chromatids.

Regulated entity: Meiotic_recombination
Identifier: SIGNOR-PH162